diallyl phthalate
Haliotis diversicolor supertexta, Comparative Toxicogenomics Database, MeSH C049098

Diallyl phthalate results in increased expression of protein:
- DHCR7, PRDX1, TUBB4B (PMID 20189630)

Diallyl phthalate results in decreased expression of protein:
- ETFB, SOD2 (PMID 20189630)

Effects on cell and tissue processes:
- diallyl phthalate results in increased glutathione transferase activity, in Hepatopancreas (PMID 20189630)
- diallyl phthalate results in increased peroxidase activity, in Hepatopancreas (PMID 20189630)
